MNXR204612: reaction in the MetaNetX namespace

Reaction: L-citrulline (MNXM1582139) + dimethylamine (MNXM796) = N(omega),N(omega)-dimethyl-L-arginine (MNXM4046) + H2O (WATER)
Mass and charge balanced.
Compounds:
- L-citrulline (MNXM1582139; vmhM:citr_L), C6H13N3O3, charge 0, SMILES NC(=O)NCCC[C@H]([NH3+])C(=O)[O-]
- dimethylamine (MNXM796; chebi:58040), C2H8N, charge 1, SMILES C[NH2+]C
- N(omega),N(omega)-dimethyl-L-arginine (MNXM4046; chebi:58326), C8H19N4O2, charge 1, SMILES CN(C)C(=[NH2+])NCCC[C@H]([NH3+])C(=O)[O-]
- H2O (WATER; mnx:WATER), H2O, charge 0, SMILES [H]O[H]

The same reaction in each source database:
- VMH DMLARGAH: Water + NG,NG-Dimethyl-L-arginine => L-citrulline + Dimethylamine
- VMH HMR_9513: Water + NG,NG-Dimethyl-L-arginine => L-citrulline + Dimethylamine
